Compound: Orsellinate
KEGG compound C01839
Also called: o-Orsellinic acid; 2,4-Dihydroxy-6-methylbenzoic acid; 2,4-Dihydroxy-6-methylbenzoate; 4,6-Dihydroxy-o-toluic acid

Properties:
  Formula: C8H8O4
  Exact mass: 168.0423
  Mol weight: 168.15

Reactions:
  Lecanoric acid + H2O <=> 2 Orsellinate (R00054, EC 3.1.1.40)
  Orsellinate <=> Orcinol + CO2 (R02831, EC 4.1.1.58)

Classification:
  Lipids > PK  Polyketides > PK13 Aromatic polyketides > PK1301 Monocyclic aromatic polyketides

Cross-references:
  CAS: 480-64-8
  PubChem: 4958
  LIPIDMAPS: LMPK13010001
  KNApSAcK: C00000487
  PDB-CCD: 6X7[PDBj]
  NIKKAJI: J6.167K
